Transcription factor: CREBBP (CREB binding lysine acetyltransferase)
Species: Homo sapiens
Database: OmniPath curated transcription factor targets

Targets, with the resources that list them (26):
- ALOX15 (arachidonate 15-lipoxygenase): CollecTRI, SIGNOR, TRRUST; PMID 12517954
- EZH2 (enhancer of zeste 2 polycomb repressive complex 2 subunit): CollecTRI, TRRUST; PMID 25088689
- S100A4 (S100 calcium binding protein A4): CollecTRI, TRRUST; PMID 17143014
- CREB1 (cAMP responsive element binding protein 1): CollecTRI, TRRUST; PMID 19564345
- PPARA (peroxisome proliferator activated receptor alpha): CollecTRI, TRRUST; PMID 10542237
- EP300 (EP300 lysine acetyltransferase): CollecTRI, TRRUST; PMID 15154850
- TRIM22 (tripartite motif containing 22): CollecTRI, TRRUST; PMID 23670564
- HOXA9 (homeobox A9): CollecTRI, TRRUST; PMID 16849538
- EGFR (epidermal growth factor receptor): CollecTRI, TRRUST; PMID 21464950
- IL4 (interleukin 4): CollecTRI, TRRUST; PMID 10946277
- PCK2 (phosphoenolpyruvate carboxykinase 2, mitochondrial): CollecTRI, TRRUST; PMID 10085123, 11997389
- RAD51 (RAD51 recombinase): CollecTRI, TRRUST; PMID 23285190
- CSF2 (colony stimulating factor 2): CollecTRI, TRRUST; PMID 20439113
- TP53 (tumor protein p53): CollecTRI, TRRUST; PMID 15154850
- HINFP (histone H4 transcription factor): CollecTRI, TRRUST; PMID 17826007
- PTGS2 (prostaglandin-endoperoxide synthase 2): CollecTRI, TRRUST; PMID 11278336
- RARA (retinoic acid receptor alpha): CollecTRI, TRRUST; PMID 21110951
- PSMC5 (proteasome 26S subunit, ATPase 5): CollecTRI, TRRUST; PMID 22771340
- BRCA1 (BRCA1 DNA repair associated): CollecTRI, TRRUST; PMID 23285190
- CCK (cholecystokinin): CollecTRI, TRRUST; PMID 15030385
- INSM1 (INSM transcriptional repressor 1): CollecTRI, SIGNOR, TRRUST; PMID 17300785
- IFNB1 (interferon beta 1): CollecTRI, KEGG-MEDICUS, NTNU.Curated; PMID 16954376, 18225953
- IRF1 (interferon regulatory factor 1): CollecTRI, TRRUST; PMID 18497060
- RS1 (retinoschisin 1): CollecTRI, TRRUST; PMID 18927113
- CDKN1A (cyclin dependent kinase inhibitor 1A): CollecTRI, TRRUST; PMID 15286705
- HOXA10 (homeobox A10): CollecTRI, TRRUST; PMID 16849538
